Pathway figure: Association of cGAS-cGAMP-STING signaling with apoptosis
Paper: The cGAS-cGAMP-STING Pathway: A Molecular Link Between Immunity and Metabolism. Juli Bai, et al. Diabetes. 2019 Jun;68(6):1099-1108. PMC6610018, F5
Automatic matches of the figure's words to Homo sapiens gene names (unchecked): TBK1, CGAS, IRF3, BAX
Automatic matches of the figure's words to Mus musculus gene names (unchecked): Tbk1, Cgas, Irf3, Bax

Caption: The association of cGAS-cGAMP-STING signaling with apoptosis. The activation of prodeath proteins such as Bax/Bak promotes mitochondrial outer-membrane permeabilization and the release of cytochrome c to the cytosol, leading to activation of intrinsic apoptosis through initiator and executioner caspases cascade. Defects in apoptosis by knocking out caspase-9 or caspase-3/-7 lead to constitutive activation of the cGAS-cGAMP-STING pathway; however, the precise mechanisms by which caspase-induced apoptosis inhibits innate immune remain unknown. Inflammatory caspases including caspase-1, which can be activated by mtDNA release–induced formation of inflammasome, or caspase-4, -5, and -11 cleave cGAS, thus preventing the activation of immune response. Alternatively, activation of the cGAS-cGAMP-STING pathway promotes apoptosis via both transcriptional and nontranscriptional programs in a TBK1-IRF3–dependent manner.
